Pathway: CTP biosynthesis via de novo pathway
Organism: Klebsiella variicola (strain 342) (Klebsiella pneumoniae)

Class: Pyrimidine metabolism

Sub-pathway: CTP from UDP
Step 2 of 2: CTP synthase, gene pyrG (KPK_0998), UniProt B5XV18, EC 6.3.4.2
  UTP + L-glutamine + ATP + H2O = CTP + L-glutamate + ADP + phosphate + 2 H(+) [RHEA:26426]
  L-glutamine + H2O = L-glutamate + NH4(+) [RHEA:15889]
  UTP + NH4(+) + ATP = CTP + ADP + phosphate + 2 H(+) [RHEA:16597]
  Regulation: Allosterically activated by GTP, when glutamine is the substrate; GTP has no effect on the reaction when ammonia is the substrate. The allosteric effector GTP functions by stabilizing the protein conformation that binds the tetrahedral intermediate(s) formed during glutamine hydrolysis. Inhibited by the product CTP, via allosteric rather than competitive inhibition.
  Function: Catalyzes the ATP-dependent amination of UTP to CTP with either L-glutamine or ammonia as the source of nitrogen. Regulates intracellular CTP levels through interactions with the four ribonucleotide triphosphates.
  Evidence for the pathway: by sequence model
